IPA analysis of the signaling networks between AhR signaling and NRF2 signaling
Vulnerability of Antioxidant Drug Therapies on Targeting the Nrf2-Trp53-Jdp2 Axis in Controlling Tumorigenesis. Ying-Chu Lin, et al. Cells. 2024 Oct;13(19). PMC11475825, F4

IPA analysis of the signaling networks between AhR signaling and NRF2 signaling. The canonical pathways of aryl hydrocarbon receptor (AhR) signaling (blue arrow), NRF2-mediated oxidative stress response pathway (orange arrow), and KEAP1-NEF2L2 (NRF2) pathway (yellow arrow) are selected from the Ingenuity Pathway Analysis (IPA) system (https://www.nihlibrary.nih.gov/resources/tools/ingenuity-pathways-analysis-ipa accessed on 30 August 2024). For the construction of signaling networks, AhR signaling is considered as the major axis, and the other two pathways are indicated with “CP: KEAP1-NEF2L2 Pathway” and “CP: NRF2-mediated Oxidative Stress Response”, respectively. The web-based IPA bioinformatic software is applied to overlay with each signaling pathway and to indicate the crosstalk molecules by the cross line between two signaling pathways

Automatic matches of the figure's words to Homo sapiens gene names (unchecked): AHR, EP300, ARNT, CDKN1A, CYP1A1, CYP1A2
